cadherin 2, type 1, N-cadherin
KEGG ortholog K06736
Symbol: CDH2, CDHN, CD325

[Pathways]
Cell adhesion molecules (map04514)
IgSF CAM signaling (map04517)
Cadherin signaling (map04519)
Arrhythmogenic right ventricular cardiomyopathy (map05412)

[Diseases]
Arrhythmogenic right ventricular cardiomyopathy (H00293)
Attention deficit hyperactivity disorder (ADHD) (H01895)
Agenesis of corpus callosum, cardiac, ocular, and genital syndrome (H02508)

[Functional classification]
KEGG Orthology (KO) > Brite Hierarchies > Protein families: genetic information processing > Chromosome and associated proteins
KEGG Orthology (KO) > Brite Hierarchies > Protein families: signaling and cellular processes > Cell adhesion molecules
KEGG Orthology (KO) > Brite Hierarchies > Protein families: signaling and cellular processes > CD molecules
Chromosome and associated proteins > Eukaryotic type > Centrosome formation proteins > Other centrosome associated proteins
Cell adhesion molecules > Cadherins > Major cadherins
CD molecules > Proteins

[Genes in model organisms]
Homo sapiens (human): CDH2
Mus musculus (house mouse): Cdh2
Rattus norvegicus (rat): Cdh2
Danio rerio (zebrafish): cdh2

[References]
Reid RA and Hemperly JJ. Human N-cadherin: nucleotide and deduced amino acid sequence. Nucleic Acids Res 18:5896 (1990) PMID:2216790
Ishimine H et al. N-Cadherin is a prospective cell surface marker of human mesenchymal stem cells that have high ability for cardiomyocyte differentiation. Biochem Biophys Res Commun 438:753-9 (2013) doi:10.1016/j.bbrc.2013.07.081
